Type: protein
Organism: Homo sapiens

Targets:
- [this protein] up-regulates the quantity of GLI2 by transcriptional regulation (indirect). PMID 31390799
- [this protein] up-regulates the quantity of MBP by transcriptional regulation (indirect). PMID 31390799

Regulator: RXRG
Identifier: P48443
Protein name: Retinoic acid receptor RXR-gamma